DEXI (Homo sapiens): relations recorded in Comparative Toxicogenomics Database
This database curates links between chemicals and genes. Its gene-to-gene pairs are inferred by rule, often only because both genes are linked to the same chemical, so the cited papers may not show a direct effect.

DEXI has its expression controlled by PIK3CA [PMID 20453058].
DEXI is affected by N(alpha)-methyl-L-tryptophan [PMID 31054353]; acrolein [PMID 32699268]; aflatoxin B1 [PMID 27153756]; alpha-pinene [PMID 32699268]; benzo[a]pyrene [PMID 27901495, 32234424]; beta-naphthoflavone [PMID 32858204]; cadmium atom [PMID 24376830]; cyclosporin A [PMID 20106945]; diazinon [PMID 22964155]; doxorubicin [PMID 29803840]; leflunomide [PMID 28988120]; ozone [PMID 32699268]; sodium arsenite [PMID 22714537]; thimerosal [PMID 27188386]; volatile organic compound [PMID 32699268].